Reaction: (9Z)-octadecenoate + 1,2-Diacyl-sn-glycerol (1,2-di-(11Z)-octadecenoyl, 18:1(11Z)/18:1(11Z)) = Triacylglycerol (18:1(11Z)/18:1(11Z)/18:1(9Z)) + H2O
Not balanced or not checked.

The same reaction in each source database:
- BiGG: H+ + 1,2-Diacyl-sn-glycerol (1,2-di-(11Z)-octadecenoyl, 18:1(11Z)/18:1(11Z)) + Octadecenoate (18:1(9Z)) = H2O H2O + Triacylglycerol (18:1(11Z)/18:1(11Z)/18:1(9Z))

Names: Triacylglycerol acylhydrolase (18:1(11Z)/18:1(11Z)/18:1(9Z))

Source identifiers: BiGG TAGAH18111Z18111Z1819Z
MetaNetX MNXR104686
